# 1-phosphatidylinositol-4-phosphate 5-kinase
KEGG ortholog K00889
Symbol: PIP5K
EC: 2.7.1.68

## Reactions catalysed
* ATP + 1-Phosphatidyl-1D-myo-inositol 4-phosphate <=> ADP + 1-Phosphatidyl-D-myo-inositol 4,5-bisphosphate (R03469)

## Pathways
* Inositol phosphate metabolism (map00562)
* Metabolic pathways (map01100)
* MAPK signaling pathway - yeast (map04011)
* Phosphatidylinositol signaling system (map04070)
* Phospholipase D signaling pathway (map04072)
* Mitophagy - yeast (map04139)
* Endocytosis (map04144)
* Focal adhesion (map04510)
* Fc gamma R-mediated phagocytosis (map04666)
* Regulation of actin cytoskeleton (map04810)
* Yersinia infection (map05135)
* Choline metabolism in cancer (map05231)

## Modules
* Inositol phosphate metabolism, PI=> PIP2 => Ins(1,4,5)P3 => Ins(1,3,4,5)P4 (M00130)

## Diseases
* Lethal congenital contractural syndrome (H00865)

## Functional classification
* KEGG Orthology (KO) > Brite Hierarchies > Protein families: genetic information processing > Membrane trafficking
* Enzymes > 2. Transferases > 2.7  Transferring phosphorus-containing groups > 2.7.1  Phosphotransferases with an alcohol group as acceptor > 2.7.1.68  1-phosphatidylinositol-4-phosphate 5-kinase
* Membrane trafficking > Exocytosis > Calcium ion-dependent exocytosis > Kinases and associated proteins
* Membrane trafficking > Endocytosis > Clathrin-mediated endocytosis > LDLR adaptor proteins
* Membrane trafficking > Endosome - Golgi transport > Others > Others

## Genes in model organisms
* Homo sapiens (human): PIP5K1C, PIP5K1A, PIP5K1B
* Mus musculus (house mouse): Pip5k1c, Pip5k1b, Pip5k1a
* Drosophila melanogaster (fruit fly): PIP4K, PIP5K59B, sktl
* Caenorhabditis elegans (nematode): ppk-1, ppk-3
* Saccharomyces cerevisiae (budding yeast): MSS4
* Arabidopsis thaliana (thale cress): PIPK11, AT1G10900, PIP5K1, AT1G60890, PIP5K2, PIP5K3, PIP5K5, PIP5K6, PIP5K9, PIP5K4, PIPK10
* Rattus norvegicus (rat): Pip5k1b, Pip5k1c, Pip5k1a
* Danio rerio (zebrafish): pip5k1cb, pip5k1bb, pip5k1ba, pip5k1ab, pip5k1aa, pip5k1ca
* Schizosaccharomyces pombe (fission yeast): its3
* Oryza sativa japonica (Japanese rice): 4331188, 4332323, PIP5K, 4333853, 4344166, 4349758, 4351470, 9267438, 9269628

## Cross-references
* COG: COG5253
* GO: 0016308

## References
* D'Souza-Schorey C and Chavrier P. ARF proteins: roles in membrane traffic and beyond. Nat Rev Mol Cell Biol 7:347-58 (2006) doi:10.1038/nrm1910
* Xie Z et al. Phosphatidylinositol-4-phosphate 5-kinase 1alpha mediates extracellular calcium-induced keratinocyte differentiation. Mol Biol Cell 20:1695-704 (2009) doi:10.1091/mbc.E08-07-0756
* Wang K et al. Phosphatidylinositol 4-kinases are required for autophagic membrane trafficking. J Biol Chem 287:37964-72 (2012) doi:10.1074/jbc.M112.371591
